B-Raf activation signaling ( GPCR Adenosine A2A receptor signaling pathway )

Organism: Homo sapiens
Source: INOH (Pathway Commons 12) MI0012398

Contains the pathways:
- Rap1 activation signaling (through cAMP, PKA, Cbl and C3G) ( GPCR Adenosine A2A receptor signaling pathway ) (followed by: )

Evidence (PubMed): 11804588

Steps in order:

(1) Activation
B-Raf -> B-Raf_act
Compartment: extrinsic component of cytoplasmic side of plasma membrane
Regulated by: Rap1 [integral component of plasma membrane]
Where:
  B-Raf: any of BRAF
  B-Raf_act: any of BRAF
  Rap1: any of RAP1A, RAP1B
Evidence (PubMed): 9247123

Participating genes (sub-pathways included) (12): BRAF, CBL, CBLB, CBLC, CRKL, PRKACA, PRKACB, PRKACG, RAP1A, RAP1B, RAPGEF1, SRC
Drosophila melanogaster genes: Pka-C1